An enzyme

[Reaction]
2 sucrose = D-glucose + beta-D-fructofuranosyl-(2->1)-beta-D-fructofuranosyl alpha-D-glucopyranoside

[Reactions in KEGG]
2 Sucrose <=> 1-Kestose + D-Glucose (R06135)
2 Sucrose <=> D-Glucose + 1F-beta-D-Fructosylsucrose (R00015)

[Substrates]
sucrose

[Products]
D-glucose; beta-D-fructofuranosyl-(2->1)-beta-D-fructofuranosyl alpha-D-glucopyranoside

This enzyme is sucrose:sucrose fructosyltransferase.
EC 2.4.1.99
Class: Transferases > Glycosyltransferases > Hexosyltransferases
Systematic name: sucrose:sucrose 1'-beta-D-fructosyltransferase
Also called: SST; sucrose:sucrose 1-fructosyltransferase; sucrose-sucrose 1-fructosyltransferase; sucrose 1F-fructosyltransferase; sucrose:sucrose 1F-beta-D-fructosyltransferase

[Comment]
For definition of the prime in the systematic name, see 2-Carb-36.2.

[Orthologs]
sucrose:sucrose fructosyltransferase (SST, K21351)

[History]
EC 2.4.1.99 created 1981, modified 2004

[References]
Henry RJ and Darbyshire B. Sucrose:sucrose fructosyltransferase and fructan:fructan fructosyltransferase from Allium cepa. Phytochemistry 19:1017-1020 (1980)
Luscher M et al. Cloning and functional analysis of sucrose:sucrose 1-fructosyltransferase from tall fescue. Plant Physiol 124:1217-28 (2000) PMID:11080298
